Possible Homo sapiens genes, matched automatically to the figure's text: DHCR24, IGF1, GGA3, HES1, GSK3B, BACE1, MTOR, NOTCH1

Caption: Signaling pathway of DHCR24 in Alzheimer’s disease (AD). Left panel: AD-related signaling pathways following DHCR24 suppression (inhibition/knockout). Right panel: Pathways regulated by DHCR24 overexpression in AD. P: phosphorylation. Figure created with BioRender. (GGA3: Golgi-localized γ-ear-containing ADP-ribosylation factor-binding Protein, BACE1: β-secretase 1, Akt: protein kinase B, GSK3β: glycogen synthase kinase 3β, tau: microtubule-associated protein tau, PP2A: protein phosphatase 2 A, Ras: rat sarcoma viral oncogene homolog, MEK: mitogen-activated protein kinase kinase, ERK: extracellular signal-regulated kinase, mTOR: mechanistic target of rapamycin, PI3-K: phosphatidylinositol 3-kinase, Hes1: hes family bHLH transcription factor 1, Notch1: notch receptor 1)
Paper: DHCR24 in cholesterol metabolism and diseases of the nervous system. Hong Zhu, et al. Lipids Health Dis. 2026;25(NA). PMC13192087, F5
Pathway figure: Signaling pathway of DHCR24 in Alzheimer’s disease (AD)
